Motolimod (USAN/INN)
KEGG drug D10716

[Properties]
- Formula: C28H34N4O2
- Exact mass: 458.2682
- Mol weight: 458.59

[Efficacy]
- Antineoplastic, Toll-like receptor agonist

[Targets]
- TLR8 (CD288)

[Classification]
- Target-based classification of drugs > Signaling molecules and receptors > Pattern recognition receptors > Toll-like receptors > TLR8 (CD288)

[Cross-references]
- CAS: 926927-61-9
- PubChem: 254741677
